Pathway: UMP biosynthesis via de novo pathway
Organism: Leptospira interrogans serogroup Icterohaemorrhagiae serovar Lai (strain 56601)

Class: Pyrimidine metabolism

Sub-pathway: (S)-dihydroorotate from bicarbonate
Step 1 of 3: Carbamoyl phosphate synthase small chain, gene carA (LA_1239), UniProt Q8F6R2, EC 6.3.5.5
  hydrogencarbonate + L-glutamine + 2 ATP + H2O = carbamoyl phosphate + L-glutamate + 2 ADP + phosphate + 2 H(+) [RHEA:18633]
  L-glutamine + H2O = L-glutamate + NH4(+) [RHEA:15889]
  Evidence for the pathway: by sequence model
Step 1 of 3: Carbamoyl phosphate synthase large chain, gene carB (LA_0727), UniProt Q8F832, EC 6.3.4.16, 6.3.5.5
  hydrogencarbonate + L-glutamine + 2 ATP + H2O = carbamoyl phosphate + L-glutamate + 2 ADP + phosphate + 2 H(+) [RHEA:18633]
  hydrogencarbonate + NH4(+) + 2 ATP = carbamoyl phosphate + 2 ADP + phosphate + 2 H(+) [RHEA:18029]
  Cofactors: Mg(2+), Mn(2+)
  Function: Large subunit of the glutamine-dependent carbamoyl phosphate synthetase (CPSase). CPSase catalyzes the formation of carbamoyl phosphate from the ammonia moiety of glutamine, carbonate, and phosphate donated by ATP, constituting the first step of 2 biosynthetic pathways, one leading to arginine and/or urea and the other to pyrimidine nucleotides. The large subunit (synthetase) binds the substrates ammonia (free or transferred from glutamine from the small subunit), hydrogencarbonate and ATP and carries out an ATP-coupled ligase reaction, activating hydrogencarbonate by forming carboxy phosphate which reacts with ammonia to form carbamoyl phosphate.
  Evidence for the pathway: by sequence model
Step 2 of 3: Aspartate carbamoyltransferase catalytic subunit, gene pyrB (LA_0778), UniProt Q8F812, EC 2.1.3.2
  carbamoyl phosphate + L-aspartate = N-carbamoyl-L-aspartate + phosphate + H(+) [RHEA:20013]
  Function: Catalyzes the condensation of carbamoyl phosphate and aspartate to form carbamoyl aspartate and inorganic phosphate, the committed step in the de novo pyrimidine nucleotide biosynthesis pathway.
  Evidence for the pathway: by sequence model

Sub-pathway: UMP from orotate
Step 2 of 2: Orotidine 5'-phosphate decarboxylase, gene pyrF (LB_310), UniProt Q8EXA4, EC 4.1.1.23
  orotidine 5'-phosphate + H(+) = UMP + CO2 [RHEA:11596]
  Evidence for the pathway: by sequence model
